Pathway: L-threonine biosynthesis
Organism: Cutibacterium acnes (strain DSM 16379 / KPA171202) (Propionibacterium acnes)

Class: Amino-acid biosynthesis

Sub-pathway: L-threonine from L-aspartate
Step 4 of 5: Homoserine kinase, gene thrB (PPA1256), UniProt Q6A8B2, EC 2.7.1.39
  L-homoserine + ATP = O-phospho-L-homoserine + ADP + H(+) [RHEA:13985]
  Location: Cytoplasm
  Evidence for the pathway: by sequence model
